Curated chemical-gene interactions, Comparative Toxicogenomics Database
Organism: Canis lupus familiaris

Effects on cell and tissue processes:
- [Polychlorinated Biphenyls affects cytidine biosynthetic process] which results in decreased abundance of the compound, in Brain (PMID 31195005)

Compound: Cytidine (MeSH D003562)
